GAPDHP23 (Homo sapiens): relations recorded in Comparative Toxicogenomics Database

GAPDHP23 is affected by O-methyleugenol [PMID 32234424]; benzo[a]pyrene [PMID 32234424]; chloropicrin [PMID 26352163, 28476498].